Caption: Schematic representation of roles of various regulatory mechanisms in loss of ERα expression and function in ER-negative breast cancer. Epigenetic regulators such as DNMTs, HDACs and ER-specific miRNAs negatively regulate ERα expression. The ERα expression is also lost by hyperactive MAPK pathway. ER-specific ubiquitin ligases promote ERα degradation through ubiquination mechanism. These three types of molecular regulators ensure endocrine resistance in ER-negative breast cancer.
Paper: Oestrogen receptor negativity in breast cancer: a cause or consequence?. Vijaya Narasihma Reddy Gajulapalli, et al. Biosci Rep. 2016 Dec;36(6):e00432. PMC5180249, Figure 2
Pathway figure: Oestrogen receptor negativity in breast cancer: a cause or consequence?
